Target: METAP1D
Organism: Homo sapiens
Identifier: Q6UB28
Protein name: Methionine aminopeptidase 1D, mitochondrial

Regulation collected from pathway and interaction resources:
- AR (Androgen receptor) regulates transcription of METAP1D [HTRIdb; PMID 20610535]
- FOXP3 (Forkhead box protein P3) regulates transcription of METAP1D [HTRIdb; PMID 20554955]

Intercellular roles and location: intracellular, receptor